Possible Homo sapiens genes, matched automatically to the figure's text: FH

Caption: The TCA and ethanol degradation II pathways of Arabidopsis. The Aracyc diagram illustrates the enzymes with corresponding EC numbers and substrates that makeup these metabolic routes.
Paper: Metabolite-Centric Reporter Pathway and Tripartite Network Analysis of Arabidopsis Under Cold Stress. Ibrahim Koç, et al. Front Bioeng Biotechnol. 2018;6:121. PMC6143811, F4
Pathway figure: The TCA and ethanol degradation II pathways of Arabidopsis
